YNCM0024W (SGD:S000006543)
GO-CAM causal activity model. Organism: Saccharomyces cerevisiae S288C.

Annotated activities:
- YNCM0024W acts in translational elongation [PMID 9023104]
- YNCM0024W has triplet codon-amino acid adaptor activity [PMID 9023104]
Other statements:
- YNCM0024W (located in cytosol) [PMID 9023104]